Pathway figure: Advances in Immunosuppressive Agents Based on Signal Pathway
Paper: Advances in Immunosuppressive Agents Based on Signal Pathway. Zhiqing Xu, et al. Front Pharmacol. 2022;13:917162. PMC9178660, F1
Text mining of the figure suggests these Homo sapiens genes: JAK1, JAK2, JAK3, TYK2, SOAT1, STAT1, STAT2, STAT3, STAT4, STAT6, STAT5A, STAT5B, IRF9, PTPN2, EP300, CREBBP, EIF4E, OPN1LW, PAG1, PCBP4, PSMA1, PSMA2, PSMA3, PSMA4, PSMA5, PSMA6, PSMA7, PSMA8, PSMB1, PSMB10, PSMB2, PSMB3, PSMB4, PSMB5, PSMB6, PSMB7, PSMB8, PSMB9, PSMC1, PSMC2, PSMC3, PSMC4, PSMC5, PSMC6, PSMD1, PSMD10, PSMD11, PSMD12, PSMD13, PSMD14, PSMD2, PSMD3, PSMD4, PSMD5, PSMD6, PSMD7, PSMD8, PSMD9, PSME1, PSME2, PSME3, PSMF1, SEM1, USP5, CISH, PTPN6, NR0B2

Caption: Mechanistic map of the JAK-STAT signaling pathway. CBP, calmodulin-binding peptide; GF, growth factor; IRF9, interferon regulatory factor 9; PIAS, protein inhibitor of activated STAT; SHP1, Src homology region 2 domain-containing phosphatase 1; SOCS, suppressor of cytokine siganaling; TC-PTP, T-cell protein tyrosine phosphatase. The figure is created with BioRender.com.
